SEED subsystem: Peptide methionine sulfoxide reductase

Functional roles, each with the reactions it catalyses.

Peptide methionine sulfoxide reductase MsrA (EC 1.8.4.11)
  rxn06077: H2O + L-Methionine + trdox <=> L-Methionine S-oxide + trdrd
Peptide methionine sulfoxide reductase MsrB (EC 1.8.4.12)
  rxn07438: H2O + trdox + Peptide-L-methionine <=> trdrd + Peptide-L-methionine (R)-S-oxide

Class: Protein Metabolism > Protein processing and modification